Reaction catalysed:
- an S-(2-hydroxyacyl)glutathione + H2O = a 2-hydroxy carboxylate + glutathione + H(+)
Rhea reactions: an S-(2-hydroxyacyl)glutathione + H2O = a 2-hydroxy carboxylate + glutathione + H(+) (RHEA:21864); (R)-S-lactoylglutathione + H2O = (R)-lactate + glutathione + H(+) (RHEA:25245)
Cofactors recorded on its proteins: Zn(2+) (288), Fe(2+) (5), Fe(3+) (4), Mn(2+) (1)
Pathways recorded on its proteins:
- Secondary metabolite metabolism; methylglyoxal degradation; (R)-lactate from methylglyoxal (285)

Swiss-Prot proteins (288 in 280 organisms):
- Acaryochloris marina (strain MBIC 11017): gloB (B0BZI8)
- Acidiphilium cryptum (strain JF-5): gloB (A5FZE9)
- Actinobacillus pleuropneumoniae serotype 3 (strain JL03): gloB (B0BTR9)
- Actinobacillus pleuropneumoniae serotype 5b (strain L20): gloB (A3MZD3)
- Actinobacillus pleuropneumoniae serotype 7 (strain AP76): gloB (B3H0S9)
- Actinobacillus succinogenes (strain ATCC 55618 / DSM 22257 / CCUG 43843 / 130Z): gloB (A6VNK4)
- Aeromonas hydrophila subsp. hydrophila (strain ATCC 7966 / DSM 30187 / BCRC 13018 / CCUG 14551 / JCM 1027 / KCTC 2358 / NCIMB 9240 / NCTC 8049): gloB (A0KIK2)
- Aeromonas salmonicida (strain A449): gloB (A4SPI6)
- Agrobacterium fabrum (strain C58 / ATCC 33970) (Agrobacterium tumefaciens (strain C58)): gloB (Q8U9W1)
- Albidiferax ferrireducens (strain ATCC BAA-621 / DSM 15236 / T118) (Rhodoferax ferrireducens): gloB (Q21YF8)
- Aliivibrio fischeri (strain ATCC 700601 / ES114) (Vibrio fischeri): gloB (Q5E3G3)
- Aliivibrio fischeri (strain MJ11) (Vibrio fischeri): gloB (B5F9V3)
- Aliivibrio salmonicida (strain LFI1238) (Vibrio salmonicida (strain LFI1238)): gloB (B6EJV4)
- Alkalilimnicola ehrlichii (strain ATCC BAA-1101 / DSM 17681 / MLHE-1): gloB (Q0A751)
- Anaeromyxobacter dehalogenans (strain 2CP-C): gloB (Q2IJC6)
- Arabidopsis thaliana (Mouse-ear cress): GLX2-2 (O24496), GLX2-4 (Q8LDW8), GLX2-1 (O24495), At2g31350 (Q9SID3)
- Bartonella henselae (strain ATCC 49882 / DSM 28221 / CCUG 30454 / Houston 1) (Rochalimaea henselae): gloB (Q6G1L3)
- Bartonella quintana (strain Toulouse) (Rochalimaea quintana): gloB (Q6FYC3)
- Bartonella tribocorum (strain DSM 28219 / CCUG 45778 / CIP 105476 / IBS 506): gloB (A9IZW8)
- Baumannia cicadellinicola subsp. Homalodisca coagulata: gloB (Q1LT01)
- Bdellovibrio bacteriovorus (strain ATCC 15356 / DSM 50701 / NCIMB 9529 / HD100): gloB (Q6ML19)
- Blochmanniella floridana: gloB (Q7VQB7)
- Blochmanniella pennsylvanica (strain BPEN): gloB (Q493H8)
- Bos taurus (Bovine): HAGH (Q3B7M2)
- Bradyrhizobium diazoefficiens (strain JCM 10833 / BCRC 13528 / IAM 13628 / NBRC 14792 / USDA 110): gloB (Q89XT5)
- Bradyrhizobium sp. (strain BTAi1 / ATCC BAA-1182): gloB (A5ETG1)
- Bradyrhizobium sp. (strain ORS 278): gloB (A4YKS8)
- Brucella abortus (strain 2308): gloB (Q2YLU8)
- Brucella abortus (strain S19): gloB (B2S889)
- Brucella abortus biovar 1 (strain 9-941): gloB (Q57AW2)
- Brucella anthropi (strain ATCC 49188 / DSM 6882 / CCUG 24695 / JCM 21032 / LMG 3331 / NBRC 15819 / NCTC 12168 / Alc 37) (Ochrobactrum anthropi): gloB (A6WXE0)
- Brucella canis (strain ATCC 23365 / NCTC 10854 / RM-666): gloB (A9M8S2)
- Brucella melitensis biotype 1 (strain ATCC 23456 / CCUG 17765 / NCTC 10094 / 16M): gloB (Q8YJF4)
- Brucella melitensis biotype 2 (strain ATCC 23457): gloB (C0RFI1)
- Brucella ovis (strain ATCC 25840 / 63/290 / NCTC 10512): gloB (A5VSR1)
- Brucella suis (strain ATCC 23445 / NCTC 10510): gloB (B0CIU0)
- Brucella suis biovar 1 (strain 1330): gloB (Q8FYE7)
- Buchnera aphidicola subsp. Acyrthosiphon pisum (strain APS) (Acyrthosiphon pisum symbiotic bacterium): gloB (P57336)
- Buchnera aphidicola subsp. Baizongia pistaciae (strain Bp): gloB (Q89AN4)
- Buchnera aphidicola subsp. Schizaphis graminum (strain Sg): gloB (Q08889)
- Callithrix jacchus (White-tufted-ear marmoset) (Simia Jacchus): HAGH (Q28333)
- Cereibacter sphaeroides (strain ATCC 17023 / DSM 158 / JCM 6121 / CCUG 31486 / LMG 2827 / NBRC 12203 / NCIMB 8253 / ATH 2.4.1.) (Rhodobacter sphaeroides): gloB (Q3J436)
- Cereibacter sphaeroides (strain ATCC 17025 / ATH 2.4.3) (Rhodobacter sphaeroides): gloB (A4WUN2)
- Cereibacter sphaeroides (strain ATCC 17029 / ATH 2.4.9) (Rhodobacter sphaeroides): gloB (A3PIB4)
- Chelativorans sp. (strain BNC1): gloB (Q11DS3)
- Chromohalobacter israelensis (strain ATCC BAA-138 / DSM 3043 / CIP 106854 / NCIMB 13768 / 1H11) (Chromohalobacter salexigens): gloB (Q1QW62)
- Citrobacter koseri (strain ATCC BAA-895 / CDC 4225-83 / SGSC4696): gloB (A8AKR2)
- Crocosphaera subtropica (strain ATCC 51142 / BH68) (Cyanothece sp. (strain ATCC 51142)): gloB (B1WUT9)
- Cronobacter sakazakii (strain ATCC BAA-894) (Enterobacter sakazakii): gloB (A7MI37)
- Cupriavidus metallidurans (strain ATCC 43123 / DSM 2839 / NBRC 102507 / CH34) (Ralstonia metallidurans): gloB (Q1LL91)
- Cupriavidus pinatubonensis (strain JMP 134 / LMG 1197) (Cupriavidus necator (strain JMP 134)): gloB (Q46Z82)
- Cupriavidus taiwanensis (strain DSM 17343 / BCRC 17206 / CCUG 44338 / CIP 107171 / LMG 19424 / R1) (Ralstonia taiwanensis (strain LMG 19424)): gloB (B3R1Y0)
- Cyanothece sp. (strain PCC 7425 / ATCC 29141): gloB (B8HMJ9)
- Danio rerio (Zebrafish) (Brachydanio rerio): hagh (Q6P963)
- Dechloromonas aromatica (strain RCB): gloB (Q47FN7)
- Dictyostelium discoideum (Social amoeba): hagh (Q54MR1)
- Ectopseudomonas mendocina (strain ymp) (Pseudomonas mendocina): gloB (A4XU09)
- Edwardsiella ictaluri (strain 93-146): gloB (C5BEP2)
- Encephalitozoon cuniculi (strain GB-M1) (Microsporidian parasite): ECU02_0580 (Q8SSH0)
- Enterobacter sp. (strain 638): gloB (A4W6V2)
- Erwinia tasmaniensis (strain DSM 17950 / CFBP 7177 / CIP 109463 / NCPPB 4357 / Et1/99): gloB (B2VHJ7)
- Erythrobacter litoralis (strain HTCC2594): gloB (Q2N9P7)
- Escherichia coli (strain 55989 / EAEC): gloB (B7LHB8)
- Escherichia coli (strain ATCC 8739 / DSM 1576 / NBRC 3972 / NCIMB 8545 / WDCM 00012 / Crooks): gloB (B1IPU6)
- Escherichia coli (strain K12 / DH10B): gloB (B1XD76)
- Escherichia coli (strain K12 / MC4100 / BW2952): gloB (C4ZRU9)
- Escherichia coli (strain K12): gloC (P75849), gloB (P0AC84)
- Escherichia coli (strain SE11): gloB (B6HZS5)
- Escherichia coli (strain SMS-3-5 / SECEC): gloB (B1LHM1)
- Escherichia coli (strain UTI89 / UPEC): gloB (Q1RFX9)
- Escherichia coli O127:H6 (strain E2348/69 / EPEC): gloB (B7UJA8)
- Escherichia coli O139:H28 (strain E24377A / ETEC): gloB (A7ZHU8)
- Escherichia coli O157:H7: gloB (P0AC85)
- Escherichia coli O157:H7 (strain EC4115 / EHEC): gloB (B5Z0I6)
- Escherichia coli O17:K52:H18 (strain UMN026 / ExPEC): gloB (B7N874)
- Escherichia coli O1:K1 / APEC: gloB (A1A7Q3)
- Escherichia coli O45:K1 (strain S88 / ExPEC): gloB (B7MBI8)
- Escherichia coli O6:H1 (strain CFT073 / ATCC 700928 / UPEC): gloB (Q8FKY7)
- Escherichia coli O6:K15:H31 (strain 536 / UPEC): gloB (Q0TLC5)
- Escherichia coli O7:K1 (strain IAI39 / ExPEC): gloB (B7NKW6)
- Escherichia coli O8 (strain IAI1): gloB (B7M211)
- Escherichia coli O81 (strain ED1a): gloB (B7MQ21)
- Escherichia coli O9:H4 (strain HS): gloB (A7ZWF4)
- Escherichia fergusonii (strain ATCC 35469 / DSM 13698 / CCUG 18766 / IAM 14443 / JCM 21226 / LMG 7866 / NBRC 102419 / NCTC 12128 / CDC 0568-73): gloB (B7LW87)
- Francisella philomiragia subsp. philomiragia (strain ATCC 25017 / CCUG 19701 / FSC 153 / O#319-036): gloB (B0TXY0)
- Francisella tularensis subsp. holarctica (strain FTNF002-00 / FTA): gloB (A7NB16)
- Francisella tularensis subsp. holarctica (strain LVS): gloB (Q2A4E2)
- Francisella tularensis subsp. holarctica (strain OSU18): gloB (Q0BMS2)
- Francisella tularensis subsp. mediasiatica (strain FSC147): gloB (B2SFR3)
- Francisella tularensis subsp. novicida (strain ATCC 15482 / CCUG 33449 / U112): gloB (A0Q7M7)
- Francisella tularensis subsp. tularensis (strain FSC 198): gloB (Q14GJ6)
- Francisella tularensis subsp. tularensis (strain SCHU S4 / Schu 4): gloB (Q5NF43)
- Francisella tularensis subsp. tularensis (strain WY96-3418): gloB (A4IWV0)
- Gallus gallus (Chicken): HAGH (Q5ZI23)
- Glaesserella parasuis serovar 5 (strain SH0165) (Haemophilus parasuis): gloB (B8F6A3)
- Gloeobacter violaceus (strain ATCC 29082 / PCC 7421): gloB (Q7NG34)
- Gloeothece citriformis (strain PCC 7424) (Cyanothece sp. (strain PCC 7424)): gloB (B7KEB4)
- Haemophilus ducreyi (strain 35000HP / ATCC 700724): gloB (Q7VM19)
- Haemophilus influenzae (strain 86-028NP): gloB (Q4QJZ3)
- Haemophilus influenzae (strain ATCC 51907 / DSM 11121 / KW20 / Rd): gloC (Q57544), gloB (P71374)
- Haemophilus influenzae (strain PittGG): gloB (A5UF43)
- Hahella chejuensis (strain KCTC 2396): gloB (Q2SJ47)
- Halorhodospira halophila (strain DSM 244 / SL1) (Ectothiorhodospira halophila (strain DSM 244 / SL1)): gloB (A1WXD9)
- Hamiltonella defensa subsp. Acyrthosiphon pisum (strain 5AT): gloB (C4K7Z9)
- Herminiimonas arsenicoxydans: gloB (A4G7G5)
- Histophilus somni (strain 129Pt) (Haemophilus somnus): gloB (Q0I3Q7)
- Histophilus somni (strain 2336) (Haemophilus somnus): gloB (B0UU01)
- Homo sapiens (Human): HAGH (Q16775)
- Hydrogenovibrio crunogenus (strain DSM 25203 / XCL-2) (Thiomicrospira crunogena): gloB (Q31H51)
- Hyphomonas neptunium (strain ATCC 15444): gloB (Q0BWR4)
- Idiomarina loihiensis (strain ATCC BAA-735 / DSM 15497 / L2-TR): gloB (Q5QZL0)
- Jannaschia sp. (strain CCS1): gloB (Q28TK3)
- Klebsiella pneumoniae subsp. pneumoniae (strain ATCC 700721 / MGH 78578): gloB (A6T510)
- Klebsiella variicola (strain 342) (Klebsiella pneumoniae): gloB (B5Y1G4)
- Legionella pneumophila (strain Corby): gloB (A5IBE7)
- Legionella pneumophila (strain Lens): gloB (Q5WX41)
- Legionella pneumophila (strain Paris): gloB (Q5X5R2)
- Legionella pneumophila subsp. pneumophila (strain Philadelphia 1 / ATCC 33152 / DSM 7513): gloB (Q5ZVZ3)
- Leptospira borgpetersenii serovar Hardjo-bovis (strain JB197): gloB (Q04RQ6)
- Leptospira borgpetersenii serovar Hardjo-bovis (strain L550): gloB (Q051W5)
- Macaca fascicularis (Crab-eating macaque) (Cynomolgus monkey): HAGH (Q4R6C1)
- Mannheimia succiniciproducens (strain KCTC 0769BP / MBEL55E): gloB (Q65U07)
- Maricaulis maris (strain MCS10) (Caulobacter maris): gloB (Q0AM20)
- Marinobacter nauticus (strain ATCC 700491 / DSM 11845 / VT8) (Marinobacter aquaeolei): gloB (A1U0V1)
- Marinomonas sp. (strain MWYL1): gloB (A6VVZ9)
- Mesorhizobium japonicum (strain LMG 29417 / CECT 9101 / MAFF 303099) (Mesorhizobium loti (strain MAFF 303099)): gloB (Q98G02)
- Methylobacillus flagellatus (strain ATCC 51484 / DSM 6875 / VKM B-1610 / KT): gloB (Q1H188)
- Methylobacterium nodulans (strain LMG 21967 / CNCM I-2342 / ORS 2060): gloB (B8ICA2)
- Methylobacterium sp. (strain 4-46): gloB (B0UBD0)
- Methylococcus capsulatus (strain ATCC 33009 / NCIMB 11132 / Bath): gloB (Q60BX0)
- Microcystis aeruginosa (strain NIES-843 / IAM M-2473): gloB (B0JW10)
- Mus musculus (Mouse): Hagh (Q99KB8)
- Neisseria gonorrhoeae (strain ATCC 700825 / FA 1090): gloB (Q5F7J0)
- Neisseria gonorrhoeae (strain NCCP11945): gloB (B4RJC7)
- Neisseria meningitidis serogroup A / serotype 4A (strain DSM 15465 / Z2491): gloB (A1IPQ8)
- Neisseria meningitidis serogroup B (strain ATCC BAA-335 / MC58): gloB (Q9JXK4)
- Neisseria meningitidis serogroup C (strain 053442): gloB (A9M0M3)
- Neisseria meningitidis serogroup C / serotype 2a (strain ATCC 700532 / DSM 15464 / FAM18): gloB (A1KW76)
- Nitrobacter hamburgensis (strain DSM 10229 / NCIMB 13809 / X14): gloB (Q1QQZ1)
- Nitrobacter winogradskyi (strain ATCC 25391 / DSM 10237 / CIP 104748 / NCIMB 11846 / Nb-255): gloB (Q3SVQ1)
- Nitrosococcus oceani (strain ATCC 19707 / BCRC 17464 / JCM 30415 / NCIMB 11848 / C-107): gloB (Q3JAC4)
- Nitrosomonas europaea (strain ATCC 19718 / CIP 103999 / KCTC 2705 / NBRC 14298): gloB (Q82XW0)
- Nitrosomonas eutropha (strain DSM 101675 / C91 / Nm57): gloB (Q0AE32)
- Nostoc punctiforme (strain ATCC 29133 / PCC 73102): gloB (B2IVH7)
- Nostoc sp. (strain PCC 7120 / SAG 25.82 / UTEX 2576): gloB (Q8YZ99)
- Parasynechococcus marenigrum (strain WH8102): gloB (Q7U5Z8)
- Pasteurella multocida (strain Pm70): gloB (Q9CMW8)
- Pectobacterium atrosepticum (strain SCRI 1043 / ATCC BAA-672) (Erwinia carotovora subsp. atroseptica): gloB (Q6D1V5)
- Pectobacterium carotovorum subsp. carotovorum (strain PC1): gloB (C6DC67)
- Pelagibacter ubique (strain HTCC1062): gloB (Q4FP49)
- Photobacterium profundum (strain SS9): gloB (Q6LN63)
- Photorhabdus laumondii subsp. laumondii (strain DSM 15139 / CIP 105565 / TT01) (Photorhabdus luminescens subsp. laumondii): gloB (Q7N809)
- Picosynechococcus sp. (strain ATCC 27264 / PCC 7002 / PR-6) (Agmenellum quadruplicatum): gloB (B1XQ70)
- Polaromonas sp. (strain JS666 / ATCC BAA-500): gloB (Q12BV7)
- Prochlorococcus marinus (strain AS9601): gloB (A2BQ40)
- Prochlorococcus marinus (strain MIT 9211): gloB (A9BEI3)
- Prochlorococcus marinus (strain MIT 9301): gloB (A3PBT3)
- Prochlorococcus marinus (strain MIT 9303): gloB (A2C7W3)
- Prochlorococcus marinus (strain MIT 9312): gloB (Q31BX5)
- Prochlorococcus marinus (strain MIT 9313): gloB (Q7V6G8)
- Prochlorococcus marinus (strain NATL1A): gloB (A2C116)
- Prochlorococcus marinus (strain NATL2A): gloB (Q46GM1)
- Prochlorococcus marinus (strain SARG / CCMP1375 / SS120): gloB (Q7VD23)
- Pseudoalteromonas translucida (strain TAC 125): gloB (Q3IIR9)
- Pseudogemmobacter blasticus (Rhodobacter blasticus) (Fuscovulum blasticum): gloB (P05446)
- Pseudomonas aeruginosa (strain ATCC 15692 / DSM 22644 / CIP 104116 / JCM 14847 / LMG 12228 / 1C / PRS 101 / PAO1): gloB (Q9I2T1)
- Pseudomonas aeruginosa (strain LESB58): gloB (B7VB64)
- Pseudomonas entomophila (strain DSM 28517 / CCUG 61470 / CECT 7985 / L48): gloB (Q1I7T2)
- Pseudomonas fluorescens (strain ATCC BAA-477 / NRRL B-23932 / Pf-5): gloB (Q4KBH9)
- Pseudomonas fluorescens (strain Pf0-1): gloB (Q3KE79)
- Pseudomonas fluorescens (strain SBW25): gloB (C3K9Q0)
- Pseudomonas paraeruginosa (strain DSM 24068 / PA7) (Pseudomonas aeruginosa (strain PA7)): gloB (A6V707)
- Pseudomonas putida (strain ATCC 47054 / DSM 6125 / CFBP 8728 / NCIMB 11950 / KT2440): gloB (Q88FF3)
- Pseudomonas putida (strain ATCC 700007 / DSM 6899 / JCM 31910 / BCRC 17059 / LMG 24140 / F1): gloB (A5W167)
- Pseudomonas putida (strain GB-1): gloB (B0KN02)
- Pseudomonas putida (strain W619): gloB (B1JBN3)
- Pseudomonas savastanoi pv. phaseolicola (strain 1448A / Race 6) (Pseudomonas syringae pv. phaseolicola (strain 1448A / Race 6)): gloB (Q48KX8)
- Pseudomonas syringae pv. syringae (strain B728a): gloB (Q4ZVL3)
- Pseudomonas syringae pv. tomato (strain ATCC BAA-871 / DC3000): gloB (Q87YS8)
- Psychromonas ingrahamii (strain DSM 17664 / CCUG 51855 / 37): gloB (A1SS88)
- Rattus norvegicus (Rat): Hagh (O35952)
- Rhizobium etli (strain ATCC 51251 / DSM 11541 / JCM 21823 / NBRC 15573 / CFN 42): gloB (Q2K3M6)
- Rhizobium johnstonii (strain DSM 114642 / LMG 32736 / 3841) (Rhizobium leguminosarum bv. viciae): gloB (Q1MB56)
- Rhizobium meliloti (strain 1021) (Ensifer meliloti) (Sinorhizobium meliloti): gloB (Q92MF8)
- Rhodobacter capsulatus (Rhodopseudomonas capsulata): gloB (P96981)
- Rhodopseudomonas palustris (strain ATCC BAA-98 / CGA009): gloB (Q6NC62)
- Rhodopseudomonas palustris (strain BisA53): gloB (Q07VA9)
- Rhodopseudomonas palustris (strain BisB18): gloB (Q21C03)
- Rhodopseudomonas palustris (strain BisB5): gloB (Q13F06)
- Rhodopseudomonas palustris (strain HaA2): gloB (Q2J429)
- Rhodospirillum rubrum (strain ATCC 11170 / ATH 1.1.1 / DSM 467 / LMG 4362 / NCIMB 8255 / S1): gloB (Q2RP80)
- Rippkaea orientalis (strain PCC 8801 / RF-1) (Cyanothece sp. (strain PCC 8801)): gloB (B7K3R6)
- Roseobacter denitrificans (strain ATCC 33942 / OCh 114) (Erythrobacter sp. (strain OCh 114)) (Roseobacter denitrificans): gloB (Q162S3)
- Ruegeria pomeroyi (strain ATCC 700808 / DSM 15171 / DSS-3) (Silicibacter pomeroyi): gloB (Q5LNN5)
- Saccharomyces cerevisiae (strain ATCC 204508 / S288c) (Baker's yeast): GLO2 (Q05584), GLO4 (Q12320)
- Saccharophagus degradans (strain 2-40 / ATCC 43961 / DSM 17024): gloB (Q21J46)
- Salmonella agona (strain SL483): gloB (B5F8X0)
- Salmonella arizonae (strain ATCC BAA-731 / CDC346-86 / RSK2980): gloB (A9MPF3)
- Salmonella choleraesuis (strain SC-B67): gloB (Q57SZ8)
- Salmonella dublin (strain CT_02021853): gloB (B5FJ56)
- Salmonella enteritidis PT4 (strain P125109): gloB (B5R447)
- Salmonella gallinarum (strain 287/91 / NCTC 13346): gloB (B5R5L1)
- Salmonella heidelberg (strain SL476): gloB (B4TK83)
- Salmonella newport (strain SL254): gloB (B4SV37)
- Salmonella paratyphi A (strain AKU_12601): gloB (B5BDW7)
- Salmonella paratyphi A (strain ATCC 9150 / SARB42): gloB (Q5PFD6)
- Salmonella paratyphi B (strain ATCC BAA-1250 / SPB7): gloB (A9MZ21)
- Salmonella paratyphi C (strain RKS4594): gloB (C0Q6N0)
- Salmonella schwarzengrund (strain CVM19633): gloB (B4TYG8)
- Salmonella typhi: gloB (Q8Z983)
- Salmonella typhimurium (strain LT2 / SGSC1412 / ATCC 700720): gloB (Q8ZRM2)
- Schistosoma mansoni (Blood fluke): Q26547
- Schizosaccharomyces pombe (strain 972 / ATCC 24843) (Fission yeast): glo2 (Q9UT36), SPCC13B11.03c (O94250)
- Serratia proteamaculans (strain 568): gloB (A8GA75)
- Shewanella amazonensis (strain ATCC BAA-1098 / SB2B): gloB (A1S6T3)
- Shewanella baltica (strain OS155 / ATCC BAA-1091): gloB (A3D437)
- Shewanella baltica (strain OS185): gloB (A6WMW5)
- Shewanella baltica (strain OS195): gloB (A9L0E9)
- Shewanella baltica (strain OS223): gloB (B8E5A2)
- Shewanella denitrificans (strain OS217 / ATCC BAA-1090 / DSM 15013): gloB (Q12MM2)
- Shewanella halifaxensis (strain HAW-EB4): gloB (B0TRL8)
- Shewanella loihica (strain ATCC BAA-1088 / PV-4): gloB (A3QET2)
- Shewanella oneidensis (strain ATCC 700550 / JCM 31522 / CIP 106686 / LMG 19005 / NCIMB 14063 / MR-1): gloB (Q8EE27)
- Shewanella pealeana (strain ATCC 700345 / ANG-SQ1): gloB (A8H589)
- Shewanella putrefaciens (strain CN-32 / ATCC BAA-453): gloB (A4Y6B8)
- Shewanella sp. (strain ANA-3): gloB (A0KXS9)
- Shewanella sp. (strain W3-18-1): gloB (A1RK78)
- Shigella boydii serotype 18 (strain CDC 3083-94 / BS512): gloB (B2U350)
- Shigella boydii serotype 4 (strain Sb227): gloB (Q325T4)
- Shigella dysenteriae serotype 1 (strain Sd197): gloB (Q32JQ1)
- Shigella flexneri: gloB (Q83MC1)
- Shigella flexneri serotype 5b (strain 8401): gloB (Q0T802)
- Shigella sonnei (strain Ss046): gloB (Q3Z5F1)
- Sodalis glossinidius (strain morsitans): gloB (Q2NVG1)
- Staphylococcus aureus (strain Newman): gloB (P0DY75)
- Stenotrophomonas maltophilia (strain K279a): gloB (B2FR57)
- Stenotrophomonas maltophilia (strain R551-3): gloB (B4SLN7)
- Synechococcus elongatus (strain ATCC 33912 / PCC 7942 / FACHB-805) (Anacystis nidulans R2): gloB (Q31ND6)
- Synechococcus sp. (strain ATCC 27144 / PCC 6301 / SAUG 1402/1) (Anacystis nidulans): gloB (Q5N5S6)
- Synechococcus sp. (strain CC9311): gloB (Q0I8S8)
- Synechococcus sp. (strain CC9605): gloB (Q3AL08)
- Synechococcus sp. (strain CC9902): gloB (Q3AYI2)
- Synechococcus sp. (strain JA-2-3B'a(2-13)) (Cyanobacteria bacterium Yellowstone B-Prime): gloB (Q2JPX4)
- Synechococcus sp. (strain JA-3-3Ab) (Cyanobacteria bacterium Yellowstone A-Prime): gloB (Q2JVC3)
- Synechococcus sp. (strain WH7803): gloB (A5GJK5)
- Synechocystis sp. (strain ATCC 27184 / PCC 6803 / Kazusa): gloB (P72933)
- Thermosynechococcus vestitus (strain NIES-2133 / IAM M-273 / BP-1): gloB (Q8DIF1)
- Thiobacillus denitrificans (strain ATCC 25259 / T1): gloB (Q3SIB0)
- Tolumonas auensis (strain DSM 9187 / NBRC 110442 / TA 4): gloB (C4LC58)
- Trichodesmium erythraeum (strain IMS101): gloB (Q10Y41)
- Trichormus variabilis (strain ATCC 29413 / PCC 7937) (Anabaena variabilis): gloB (Q3MGD2)
- Vibrio atlanticus (strain LGP32) (Vibrio splendidus (strain Mel32)): gloB (B7VIP5)
- Vibrio campbellii (strain ATCC BAA-1116): gloB (A7MY07)
- Vibrio cholerae serotype O1 (strain ATCC 39315 / El Tor Inaba N16961): gloB (Q9KPX6)
- Vibrio cholerae serotype O1 (strain ATCC 39541 / Classical Ogawa 395 / O395): gloB (A5F635)
- Vibrio cholerae serotype O1 (strain M66-2): gloB (C3LPP0)
- Vibrio parahaemolyticus serotype O3:K6 (strain RIMD 2210633): gloB (Q87MG0)
- Vibrio vulnificus (strain CMCP6): gloB (Q8DBD8)
- Vibrio vulnificus (strain YJ016): gloB1 (Q7MQ55), gloB2 (Q7MII4)
- Wigglesworthia glossinidia brevipalpis: gloB (Q8D3D4)
- Xanthomonas campestris pv. campestris (strain 8004): gloB (Q4URM1)
- Xanthomonas campestris pv. campestris (strain ATCC 33913 / DSM 3586 / NCPPB 528 / LMG 568 / P 25): gloB (Q8PBY0)
- Xanthomonas campestris pv. campestris (strain B100): gloB (B0RTE9)
- Xanthomonas citri pv. citri (strain 306): gloB (Q8PNI0)
- Xanthomonas euvesicatoria pv. vesicatoria (strain 85-10) (Xanthomonas campestris pv. vesicatoria): gloB (Q3BWP5)
- Xanthomonas oryzae pv. oryzae (strain MAFF 311018): gloB (Q2P6Y4)
- Xenopus tropicalis (Western clawed frog) (Silurana tropicalis): hagh (B4F6K2)
- Xylella fastidiosa (strain 9a5c): gloB (Q9PBI4)
- Xylella fastidiosa (strain M12): gloB (B0U365)
- Xylella fastidiosa (strain M23): gloB (B2I5S5)
- Xylella fastidiosa (strain Temecula1 / ATCC 700964): gloB (Q87C74)
- Yersinia enterocolitica serotype O:8 / biotype 1B (strain NCTC 13174 / 8081): gloB (A1JKA9)
- Yersinia pestis: gloB (Q0WHW5)
- Yersinia pestis (strain Pestoides F): gloB (A4TL56)
- Yersinia pestis bv. Antiqua (strain Antiqua): gloB (Q1CAJ7)
- Yersinia pestis bv. Antiqua (strain Nepal516): gloB (Q1CFI4)
- Yersinia pseudotuberculosis serotype I (strain IP32953): gloB (Q667M5)
- Yersinia pseudotuberculosis serotype IB (strain PB1/+): gloB (B2KAD1)
- Yersinia pseudotuberculosis serotype O:1b (strain IP 31758): gloB (A7FFK5)
- Yersinia pseudotuberculosis serotype O:3 (strain YPIII): gloB (B1JR44)

This is EC 3.1.2.6, hydroxyacylglutathione hydrolase.
Other names: glyoxalase II
Class: Hydrolases (EC 3.-.-.-) > Acting on ester bonds (EC 3.1.-.-) > Thiolester hydrolases (EC 3.1.2.-)
Comments:
- Also hydrolyzes S-acetoacetylglutathione, more slowly.
- Formerly EC 3.1.2.8.
